Hh signaling pathway
Anti-aging effect of Hedgehog signaling. Ji-Hoon Kim, et al. Exp Mol Med. 2026 Feb;58(2). PMC12992551, F2

Left: in the canonical pathway, Hh ligand binding to Patched 1 (Ptch1) relieves its inhibition of SMO, leading to the activation of Gli transcription factors and the regulation of target gene expression. Right: in the noncanonical pathway, SMO activates downstream signaling independent of Gli, including the CaMKK2–LKB1–AMPK axis, which modulates metabolic regulators such as mTORC1, HMGCR, ALAS and SREBF1, thereby influencing cellular proliferation, differentiation and longevity

Candidate Homo sapiens genes, from OCR of the figure and alias matching: PTCH1, SMO, SUFU, CAMKK2, HMGCR, SREBF1
